Regulon: LexA regulon
Species: Phenylobacterium zucineum HLK1
Database: RegPrecise 3
Biological process: SOS response
Effector: DNA damage
Regulator family: LexA
Regulator locus tag: PHZ_c1762
Regulog: LexA - Caulobacterales
Regulator type: Transcription factor
Regulation mode: repressor
Size: 13 genes in 10 operons
Method: comparative genomics reconstruction; positions are relative to the first gene's start codon

Regulated operons:
- lhr-PF00149. Site: AAACGAACCGCGAAC at -32 (score 1). Genes: lhr (PHZ_c2761): ATP-dependent RNA helicase, DEAD/DEAH family; PF00149 (PHZ_c2762): Conserved hypothetical protein.
- dnaE. Sites: GAACAAAAGGCGAAT at -205 (score 0.1); GAACGAACAAGGAAC at -188 (score 1). Genes: dnaE (PHZ_c1782): DNA polymerase III alpha subunit (EC 2.7.7.7).
- imuA-imuB-dnaE2. Site: GAACGGAAGTGGAAC at -34 (score 0.7). Genes: imuA (PHZ_c3266): Predicted RecA/RadA recombinase; imuB (PHZ_c3267): DNA polymerase-like protein PA0670; dnaE2 (PHZ_c3268): DNA polymerase III alpha subunit (EC 2.7.7.7).
- PF01078. Site: GTTCTATTTTCGTTC at -80 (score 5). Genes: PF01078 (PHZ_c3480): ComM-related protein.
- COG5529. Site: GTTCTCTCTTCGTTC at -41 (score 5.1). Genes: COG5529 (PHZ_c3424): Conserved hypothetical protein.
- lexA. Site: GTTTGCGCTTTGTTC at -31 (score 5.1). Genes: lexA (PHZ_c1762): SOS-response repressor and protease LexA (EC 3.4.21.88).
- uvrA. Site: GTTCGCCTTGCGTTC at -114 (score 5.1). Genes: uvrA (PHZ_c1946): Excinuclease ABC subunit A.
- yoaA. Site: GTTCCCCTTCCGTTC at -42 (score 5.2). Genes: yoaA (PHZ_c2755): DinG family ATP-dependent helicase YoaA.
- PF06319. Site: GAACGGAGGCGGAAC at -26 (score 0.8). Genes: PF06319 (PHZ_c0224): Conserved hypothetical protein.
- recA. Site: GAACAAAGGAGGTAC at -86 (score 1.1). Genes: recA (PHZ_c0985): Recombinase A.
